MNXR147264: glycerol acylhydrolase

Reaction: Triacylglycerol = Fatty acid + glycerol
Not balanced or not checked.
Compounds:
- Triacylglycerol (MNXM732989; keggC:C00422), C6H5O6*3, charge 0, SMILES [*]C(=O)OCC(COC([*])=O)OC([*])=O
- Fatty acid (MNXM739606; keggC:C00162), CHO2*, charge 0, SMILES [*]C(=O)O
- glycerol (MNXM89612; chebi:17754), C3H8O3, charge 0, SMILES OCC(O)CO
EC numbers: 3.1.1.34 (lipoprotein lipase)

The same reaction in each source database:
- KEGG R01350 (glycerol acylhydrolase): Glycerol + Fatty acid <=> Triacylglycerol
